One subsystem of Irani2015 - Genome-scale metabolic model of P.pastoris N-glycosylation (BioModels BIOMD0000001096), a genome-scale metabolic model of Komagataella pastoris: 4 reactions and 3 genes.

- 2 H+_H + 2 S-Adenosyl-L-methionine_C15H22N6O5S + Dethiobiotin_C10H18N2O3 + Sulfur_S => 2 L-Methionine_C5H11NO2S + Biotin_C10H16N2O3S + 2 5'-Deoxyadenosine_C10H13N5O3 in the cytosol. dethiobiotin:sulfur sulfurtransferase, encoded by PAS_chr1-3_0052.
- ATP_C10H16N5O13P3 + Biotin_C10H16N2O3S => Diphosphate_H4O7P2 + Biotinyl-5'-AMP_C20H28N7O9PS in the cytosol. biotin:CoA ligase (AMP-forming);, encoded by PAS_chr3_0569.
- Biotinyl-5'-AMP_C20H28N7O9PS + Apo-[carboxylase]_C7H13N3O2R2 => AMP_C10H14N5O7P + Holo-[carboxylase]_C17H27N5O4SR2 in the cytosol. Biotinyl-5'-AMP:apo-[carboxylase] ligase (AMP-forming), encoded by PAS_chr3_0569.
- 2 H2O_H2O + Holo-[carboxylase]_C17H27N5O4SR2 => N6-D-Biotinyl-L-lysine_C16H28N4O4S + 2 Peptide_C2H4NO2R(C2H2NOR)n in the cytosol. Hydrolase, encoded by PAS_chr1-4_0187.

Genes: PAS_chr1-3_0052, PAS_chr1-4_0187, PAS_chr3_0569

Subsystem: Biotin metabolism